B-CLL
Organism: Homo sapiens
Source: CancerGeneCensus, tumour types somatic

Members (4):
1. BCL11A, BTG1, CHST11, FSTL3